20-carboxyleukotriene B4
Rattus norvegicus, Comparative Toxicogenomics Database, MeSH C031911

Effects on cell and tissue processes:
- [Tetrachlorodibenzodioxin results in increased regulation of fatty acid metabolic process] which results in increased abundance of 20-carboxyleukotriene B4, in Serum (PMID 28487374)
